# two-component alkanesulfonate monooxygenase (ALKANEMONOX-PWY)

Organism: Pseudomonas aeruginosa PAO1
Source: PAMDB

## Proteins
NADH-dependent FMN reductase MsuE (msuE, PA2357)

## Metabolites
Water; NADPH; Hydrogen ion; Oxygen; NADP+; Sulfite; FMN; FMNH(2)